Dopamine
Musca domestica, Comparative Toxicogenomics Database, MeSH D004298

Dopamine results in increased activity of protein:
- HISCL1 (PMID 27139242)

Interactions in context:
- Dopamine inhibits the reaction [Histamine results in increased activity of HISCL1 protein] (PMID 27139242)
